Drug: Piritramide (INN)
KEGG drug D07288
Also called: Dipidolor (TN)

[Properties]
* Formula: C27H34N4O
* Exact mass: 430.2733
* Mol weight: 430.5851

[Efficacy]
* Analgesic

[Interactions]
* DDI search

[Class]
* Analgesic
* DG01984  Opioid analgesics

[Classification]
* Anatomical Therapeutic Chemical (ATC) classification > N NERVOUS SYSTEM > N02 ANALGESICS > N02A OPIOIDS > N02AC Diphenylpropylamine derivatives > N02AC03 Piritramide
* Drug groups > Analgesic > DG01984  Opioid analgesics
* Narcotics and psychotropics in Japan [br08308.html] > Narcotics by Cabinet Order Article 1 (157 substances)

[Comment]
* Diphenylpropylamine derivative
* ATC code: N02AC03

[Cross-references]
* CAS: 302-41-0
* PubChem: 51091625
* LigandBox: D07288
* NIKKAJI: J5.481J
